Relations of Homo sapiens LINC02552 in Comparative Toxicogenomics Database, through Pathway Commons

LINC02552 is affected by permethrin [PMID 37047231].